skr-10, Protein SKR-10 (Caenorhabditis elegans)
===============================================

Lipid-related gene in the LIPID MAPS Proteome Database (LMP008251). Gene ID 178447. UniProt G5EG39.

Synonyms: CELE_Y105C5B.13
GO process: cell proliferation (IMP); embryo development (IMP); larval development (IMP); post-embryonic body morphogenesis (IMP); ubiquitin-dependent protein catabolic process (IEA)
GO component: SCF ubiquitin ligase complex (IPI)
Domains: BTB/POZ_fold; E3_ubiquit_lig_SCF_Skp; Skp1_comp; Skp1_comp_POZ; Skp1_comp_dimer